Type: chemical
Organism: Homo sapiens

Targets:
[this chemical] up-regulates the activity of HTR1A by chemical activation. PMID 9760039

Regulator: (R)-5-Fluoro-8-hydroxy-2-(dipropylamino)tetralin
Identifier: CID:11957727